Cox7b (MGI:MGI:1913392)
Organism: Mus musculus
Type: Gene Ontology causal activity model

Annotated activities:
- Cox7b has no recorded molecular function [no data found: GO_REF:0000015]
Other statements:
- Cox7b (located in mitochondrion (part of brain)) [high throughput direct assay: PMID 14651853]
- Cox7b (located in mitochondrion (part of heart)) [high throughput direct assay: PMID 14651853]
- Cox7b (located in mitochondrion (part of liver)) [high throughput direct assay: PMID 14651853]
- Cox7b (located in mitochondrion (part of metanephros)) [high throughput direct assay: PMID 14651853]
- Cox7b (located in mitochondrion) [high throughput direct assay: PMID 18614015]